Organism: Homo sapiens

Receptors in cell-cell communication lists:
1. KIT (Mast/stem cell growth factor receptor Kit): listed by Baccin 2019 (via LIANA), CellCall (via LIANA), CellChatDB (via LIANA), CellChatDB v2, CellPhoneDB (via LIANA), CellPhoneDB v5, CellTalkDB, Cellinker (via LIANA), ConnectomeDB2025, EMBRACE (via LIANA), Guide to Pharmacology (via LIANA), ICELLNET (via LIANA), ICELLNET v2, Kirouac 2010 (via LIANA), LIANA consensus, LRdb, NicheNet v1, NicheNet v2, OmniPath ligrecextra, Qiao 2014, Ramilowski 2015, connectomeDB2020, iTALK; KIT signalling; secreted signaling; KEGG: hsa04080; ligand-receptor; Cytokine: RTK; secreted ligand; literature supported; stimulation; PMID 17662946, 1698556, 1375232, 7680037, 12036870, 25717186, 26358753, 1379243, 7536489, 36943885, 17259966
2. EPOR (Erythropoietin receptor): listed by CellPhoneDB (via LIANA), CellTalkDB, Cellinker (via LIANA), EMBRACE (via LIANA), LIANA consensus, LRdb, NicheNet v1, NicheNet v2, OmniPath ligrecextra, Qiao 2014, Ramilowski 2015, iTALK; literature supported; predicted; PMID 11124255
3. LRRN3 (Leucine-rich repeat neuronal protein 3): listed by Cellinker (via LIANA), LIANA consensus, NicheNet v2
4. EGFR (Epidermal growth factor receptor): listed by CellCall (via LIANA)
5. PDGFRB (Platelet-derived growth factor receptor beta): listed by CellCall (via LIANA)
6. PTPN6 (Tyrosine-protein phosphatase non-receptor type 6): listed by NicheNet v1; predicted

Ligand: KITLG
Protein name: Kit ligand